Left side:
- N-acetyl-D-glucosamine: CHEBI:506227; formula C8H15NO6, charge 0; SMILES CC(=O)N[C@H]1C(O)O[C@H](CO)[C@@H](O)[C@@H]1O
- UTP [UTP(4−)]: CHEBI:46398; formula C9H11N2O15P3, charge -4; SMILES O=c1ccn([C@@H]2O[C@H](COP(=O)([O-])OP(=O)([O-])OP(=O)([O-])[O-])[C@@H](O)[C@H]2O)c(=O)[nH]1
Right side:
- N-acetyl-D-glucosamine 6-phosphate [N-acetyl-D-glucosamine 6-phosphate(2−)]: CHEBI:57513; formula C8H14NO9P, charge -2; SMILES CC(=O)N[C@H]1C(O)O[C@H](COP(=O)([O-])[O-])[C@@H](O)[C@@H]1O
- UDP [UDP(3−)]: CHEBI:58223; formula C9H11N2O12P2, charge -3; SMILES O=c1ccn([C@@H]2O[C@H](COP(=O)([O-])OP(=O)([O-])[O-])[C@@H](O)[C@H]2O)c(=O)[nH]1
- H(+) [hydron]: CHEBI:15378; formula H, charge 1; SMILES [H+]
Reaction SMILES (left to right): CC(=O)N[C@H]1C(O)O[C@H](CO)[C@@H](O)[C@@H]1O.O=C1C=CN([C@@H]2O[C@H](COP(=O)([O-])OP(=O)([O-])OP(=O)([O-])[O-])[C@@H](O)[C@H]2O)C(=O)N1>>CC(=O)N[C@H]1C(O)O[C@H](COP(=O)([O-])[O-])[C@@H](O)[C@@H]1O.O=C1C=CN([C@@H]2O[C@H](COP(=O)([O-])OP(=O)([O-])[O-])[C@@H](O)[C@H]2O)C(=O)N1.[H+]
Status: approved, chemically balanced.

Enzymes curated in Swiss-Prot (1 proteins, 1 organisms):
- Saccharomyces cerevisiae (strain ATCC 204508 / S288c) (Baker's yeast): NGK1, N-acetylglucosamine kinase (Q06204; physiological direction right-to-left; experimental; PMID:36216916)

Literature: PMID:36216916

These participants make up RHEA:74659: N-acetyl-D-glucosamine + UTP = N-acetyl-D-glucosamine 6-phosphate + UDP + H(+)
